Decreased, DHB4/HSD17B4
Key event 482, AOP-Wiki

Level of organisation: Molecular
Cell type: hepatocyte
Component: process catalytic activity (GO:0003824), object 17-beta-hydroxysteroid dehydrogenase 14 (PR:000008778), action decreased
Downstream events: Inhibition, Mitochondrial fatty acid beta-oxidation

Part of:
- NFE2L2/FXR activation leading to hepatic steatosis (AOP 61, as key event)